Reaction catalysed:
- L-erythrulose 1-phosphate = D-erythrulose 4-phosphate
Rhea reactions: L-erythrulose 1-phosphate = D-erythrulose 4-phosphate (RHEA:49588)
Pathways recorded on its proteins:
- Carbohydrate metabolism; erythritol degradation (7)
- Carbohydrate metabolism (2)
- Carbohydrate metabolism; L-threitol degradation (1)

Swiss-Prot proteins (10 in 10 organisms):
- Brucella abortus (strain 2308): eryH (Q2YIQ6)
- Brucella abortus biovar 1 (strain 9-941): eryH (P0C119)
- Brucella melitensis biotype 1 (strain ATCC 23456 / CCUG 17765 / NCTC 10094 / 16M): eryH (Q8YCV3)
- Brucella suis biovar 1 (strain 1330): eryH (Q8FVH2)
- Mesorhizobium japonicum (strain LMG 29417 / CECT 9101 / MAFF 303099) (Mesorhizobium loti (strain MAFF 303099)): eryH (Q986N6)
- Mycolicibacterium smegmatis (strain ATCC 700084 / mc(2)155) (Mycobacterium smegmatis): lerI (A0R756)
- Pectobacterium atrosepticum (strain SCRI 1043 / ATCC BAA-672) (Erwinia carotovora subsp. atroseptica): lerI (Q6D8V5)
- Rhizobium etli (strain ATCC 51251 / DSM 11541 / JCM 21823 / NBRC 15573 / CFN 42): eryH (Q2JZQ2)
- Rhizobium meliloti (strain 1021) (Ensifer meliloti) (Sinorhizobium meliloti): eryH (Q92NH8)
- Rhizobium rhizogenes (strain K84 / ATCC BAA-868) (Agrobacterium radiobacter): lerI (B9JN20)

This is EC 5.3.1.33, L-erythrulose-1-phosphate isomerase.
Class: Isomerases (EC 5.-.-.-) > Intramolecular oxidoreductases (EC 5.3.-.-) > Interconverting aldoses and ketoses (EC 5.3.1.-)
Comments:
- The enzyme, characterized from the pathogenic bacterium Brucella abortus, which causes brucellosis in livestock, participates in erythritol catabolism.
